FFAR3, free fatty acid receptor 3 (Homo sapiens)
================================================

Lipid-related gene in the LIPID MAPS Proteome Database (LMP003736). Gene ID 2865. UniProt O14843.

Synonyms: FFA3R; GPR41
Map Location: 19q13.1
Function: G protein-coupled receptor that is activated by a major product of dietary fiber digestion, the short chain fatty acids (SCFAs), and that plays a role in the regulation of whole-body energy homeostasis and in intestinal immunity. In omnivorous mammals, the short chain fatty acids acetate, propionate and butyrate are produced primarily by the gut microbiome that metabolizes dietary fibers. SCFAs serve as a source of energy but also act as signaling molecules. That G protein-coupled receptor is probably coupled to the pertussis toxin-sensitive, G(i/o)-alpha family of G proteins. Its activation results in the formation of inositol 1,4,5-trisphosphate, the mobilization of intracellular calcium, the phosphorylation of the MAPK3/ERK1 and MAPK1/ERK2 kinases and the inhibition of intracellular cAMP accumulation (PubMed:12711604). Activated by SCFAs and by beta-hydroxybutyrate, a ketone body produced by the liver upon starvation, it inhibits N-type calcium channels and modulates the activity of sympathetic neurons through a signaling cascade involving the beta and gamma subunits of its coupled G protein, phospholipase C and MAP kinases. Thereby, it may regulate energy expenditure through the control of the sympathetic nervous system that controls for instance heart rate. Upon activation by SCFAs accumulating in the intestine, it may also signal to the brain via neural circuits which in turn would regulate intestinal gluconeogenesis. May also control the production of hormones involved in whole-body energy homeostasis. May for instance, regulate blood pressure through renin secretion. May also regulate secretion of the PYY peptide by enteroendocrine cells and control gut motility, intestinal transit rate, and the harvesting of energy from SCFAs produced by gut microbiota. May also indirectly regulate the production of LEP/Leptin, a hormone acting on the CNS to inhibit food intake, in response to the presence of short-chain fatty acids in the intestine. Finally, may also play a role in glucose homeostasis. Besides its role in energy homeostasis, may play a role in intestinal immunity. May mediate the activation of the inflammatory and immune response by SCFAs in the gut, regulating the rapid production of chemokines and cytokines by intestinal epithelial cells. Among SCFAs, the fatty acids containing less than 6 carbons, the most potent activators are probably propionate, butyrate and pentanoate while acetate is a poor activator (PubMed:12496283, PubMed:12711604). {ECO
Similarity: Belongs to the G-protein coupled receptor 1 family.
Subcellular Location: Cell membrane ; Multi-pass membrane protein .
Tissue Specificity: Highest level in adipose tissue, and lower expression across all tissues tested. Expressed in sympathetic ganglia. {ECO
Reactome pathways: Free fatty acid receptors; GPCR downstream signaling; GPCR ligand binding
GO function: G-protein coupled receptor activity (IDA); lipid binding (IEA)
GO process: adenylate cyclase-inhibiting G-protein coupled receptor signaling pathway (IDA); cellular response to fatty acid (IDA); G-protein coupled receptor signaling pathway (IDA); inflammatory response (IEA); mucosal immune response (ISS); negative regulation of blood pressure (ISS); positive regulation of acute inflammatory response to non-antigenic stimulus (ISS); positive regulation of chemokine production (ISS); positive regulation of cytokine production involved in immune response (ISS); positive regulation of glucose import in response to insulin stimulus (ISS); regulation of hormone biosynthetic process (ISS); regulation of norepinephrine secretion (ISS); regulation of peptide hormone secretion (ISS)
GO component: integral component of plasma membrane (TAS); plasma membrane (IDA)
Domains: G protein-coupled receptor 40-related receptor; G protein-coupled receptor, rhodopsin-like; GPCR, rhodopsin-like, 7TM